Tetradecanoylphorbol Acetate (part 16 of 18)
Homo sapiens, Comparative Toxicogenomics Database, MeSH D013755

- Tetradecanoylphorbol Acetate results in increased plasma membrane phospholipid scrambling, in Erythrocytes (PMID 27771709)
- [10-(4'-(N-diethylamino)butyl)-2-chlorophenoxazine co-treated with Tetradecanoylphorbol Acetate] results in increased positive regulation of apoptotic process, in Erythroblasts, Cell Line, Tumor (PMID 20523355)
- Tetradecanoylphorbol Acetate promotes the reaction [EDN1 protein results in decreased positive regulation of apoptotic process], in Ovary, Cell Line, Tumor (PMID 25194819)
- 2-hydroxy-4-(2,2,3,3,3-pentafluoropropoxy)benzoic acid inhibits the reaction [[Tetradecanoylphorbol Acetate co-treated with Ionomycin] results in increased positive regulation of calcineurin-NFAT signaling cascade], in Jurkat Cells (PMID 17475810)
- Cyclosporine inhibits the reaction [[Tetradecanoylphorbol Acetate co-treated with Ionomycin] results in increased positive regulation of calcineurin-NFAT signaling cascade], in Jurkat Cells (PMID 17475810)
- [Tetradecanoylphorbol Acetate co-treated with Ionomycin] results in increased positive regulation of calcineurin-NFAT signaling cascade, in Jurkat Cells (PMID 17475810, 23134680)
- Tetradecanoylphorbol Acetate inhibits the reaction [Resveratrol affects positive regulation of calcium ion import], in Prostate, Cell Line, Tumor (PMID 23898810)
- Tetradecanoylphorbol Acetate results in increased positive regulation of cell death, in Lung, Epithelial Cells, Cell Line, Tumor (PMID 25463304)
- U 0126 inhibits the reaction [Tetradecanoylphorbol Acetate results in increased positive regulation of cell death], in Lung, Epithelial Cells, Cell Line, Tumor (PMID 25463304)
- RAP1GAP protein promotes the reaction [Tetradecanoylphorbol Acetate results in increased positive regulation of cell differentiation], in HL-60 Cells (PMID 22614916)
- Tetradecanoylphorbol Acetate affects positive regulation of cell differentiation, in Monocytes, Cell Line (PMID 24584901)
- Tetradecanoylphorbol Acetate results in increased positive regulation of cell differentiation, in Cell Line, Tumor (PMID 23725168)
- Tetradecanoylphorbol Acetate results in increased positive regulation of cell differentiation, in HL-60 Cells (PMID 22614916)
- Tetradecanoylphorbol Acetate results in increased positive regulation of cell-matrix adhesion, in Monocytes, Cell Line (PMID 27475286)
- antroquinonol inhibits the reaction [Tetradecanoylphorbol Acetate results in increased positive regulation of cell migration], in MCF-7 Cells (PMID 25656647)
- cordycepin inhibits the reaction [Tetradecanoylphorbol Acetate results in increased positive regulation of cell migration], in MCF-7 Cells (PMID 20043135)
- Luteolin analog inhibits the reaction [Tetradecanoylphorbol Acetate results in increased positive regulation of cell migration], in MCF-7 Cells (PMID 30133131)
- Plant Extracts inhibits the reaction [Tetradecanoylphorbol Acetate results in increased positive regulation of cell migration], in Cervix Uteri, Epithelial Cells, Cell Line, Tumor (PMID 30259628)
- platycodin D inhibits the reaction [Tetradecanoylphorbol Acetate results in increased positive regulation of cell migration], in Hep G2 Cells (PMID 24641402)
- pyrazolanthrone inhibits the reaction [Tetradecanoylphorbol Acetate results in increased positive regulation of cell migration], in MCF-7 Cells (PMID 30133131)
- Resveratrol inhibits the reaction [Tetradecanoylphorbol Acetate results in increased positive regulation of cell migration], in Lung, Cell Line, Tumor (PMID 22696189)
- Resveratrol inhibits the reaction [Tetradecanoylphorbol Acetate results in increased positive regulation of cell migration], in HeLa Cells (PMID 22696189)
- Tetradecanoylphorbol Acetate results in increased positive regulation of cell migration, in MCF-7 Cells (PMID 20043135, 25656647, 30133131)
- Tetradecanoylphorbol Acetate results in increased positive regulation of cell migration, in Lung, Cell Line, Tumor (PMID 22696189)
- Tetradecanoylphorbol Acetate results in increased positive regulation of cell migration, in HeLa Cells (PMID 22696189)
- Tetradecanoylphorbol Acetate results in increased positive regulation of cell migration, in Cervix Uteri, Epithelial Cells, Cell Line, Tumor (PMID 30259628)
- Tetradecanoylphorbol Acetate results in increased positive regulation of cell migration, in Hep G2 Cells (PMID 24641402)
- [alpha-cyano-(3,4-dihydroxy)-N-benzylcinnamide co-treated with Tetradecanoylphorbol Acetate] results in decreased positive regulation of cell population proliferation, in Erythroblasts, Cell Line, Tumor (PMID 20523355)
- Calcitriol promotes the reaction [Tetradecanoylphorbol Acetate results in decreased positive regulation of cell population proliferation], in Prostate, Cell Line, Tumor (PMID 20206692)
- Tetradecanoylphorbol Acetate promotes the reaction [Calcitriol results in decreased positive regulation of cell population proliferation], in Prostate, Cell Line, Tumor (PMID 20206692)
- Tetradecanoylphorbol Acetate results in decreased positive regulation of cell population proliferation, in Prostate, Cell Line, Tumor (PMID 20206692)
- Tetradecanoylphorbol Acetate results in increased positive regulation of cell population proliferation, in MCF-7 Cells (PMID 30133131)
- Tetradecanoylphorbol Acetate results in increased positive regulation of cell-substrate adhesion, in Monocytes, Cell Line, Tumor (PMID 28720485)
- [[Tetradecanoylphorbol Acetate co-treated with Ionomycin] results in increased positive regulation of T cell activation] which results in increased positive regulation of cytokine production, in CD4-Positive T-Lymphocytes (PMID 28463086)
- galangin inhibits the reaction [[Tetradecanoylphorbol Acetate co-treated with Calcimycin] results in increased positive regulation of cytokine production involved in inflammatory response], in Mast Cells, Cell Line (PMID 23535185)
- [Tetradecanoylphorbol Acetate co-treated with Calcimycin] results in increased positive regulation of cytokine production involved in inflammatory response, in Mast Cells, Cell Line (PMID 23535185)
- Benzofurans analog inhibits the reaction [Tetradecanoylphorbol Acetate results in increased positive regulation of DNA-binding transcription factor activity], in A549 Cells (PMID 30696844)
- [Tetradecanoylphorbol Acetate co-treated with Ionomycin] results in increased positive regulation of DNA-binding transcription factor activity, in Jurkat Cells (PMID 17475810)
- Tetradecanoylphorbol Acetate results in increased positive regulation of DNA-binding transcription factor activity, in Osteoblasts, Cell Line, Tumor (PMID 26022396)
- Tetradecanoylphorbol Acetate results in increased positive regulation of DNA-binding transcription factor activity, in Bronchi, Epithelial Cells, Cell Line (PMID 28572013)
- Tetradecanoylphorbol Acetate results in increased positive regulation of DNA-binding transcription factor activity, in A549 Cells (PMID 30696844)
- 2-(2-amino-3-methoxyphenyl)-4H-1-benzopyran-4-one inhibits the reaction [Tetradecanoylphorbol Acetate results in increased positive regulation of epithelial to mesenchymal transition], in MCF-7 Cells (PMID 25656647)
- 2-(4-morpholinyl)-8-phenyl-4H-1-benzopyran-4-one inhibits the reaction [Tetradecanoylphorbol Acetate results in increased positive regulation of epithelial to mesenchymal transition], in MCF-7 Cells (PMID 25656647)
- 3-(4-methylphenylsulfonyl)-2-propenenitrile inhibits the reaction [Tetradecanoylphorbol Acetate results in increased positive regulation of epithelial to mesenchymal transition], in MCF-7 Cells (PMID 25656647)
- antroquinonol inhibits the reaction [Tetradecanoylphorbol Acetate results in increased positive regulation of epithelial to mesenchymal transition], in MCF-7 Cells (PMID 25656647)
- Curcumin inhibits the reaction [Tetradecanoylphorbol Acetate results in increased positive regulation of epithelial to mesenchymal transition], in MCF-7 Cells (PMID 25656647)
- Tetradecanoylphorbol Acetate results in increased positive regulation of epithelial to mesenchymal transition, in MCF-7 Cells (PMID 25656647)
- antroquinonol inhibits the reaction [Tetradecanoylphorbol Acetate results in increased positive regulation of ERK1 and ERK2 cascade], in MCF-7 Cells (PMID 25656647)
- bisindolylmaleimide I inhibits the reaction [Tetradecanoylphorbol Acetate affects positive regulation of ERK1 and ERK2 cascade], in MCF-7 Cells (PMID 23288142)
- CYBA protein promotes the reaction [Tetradecanoylphorbol Acetate results in increased positive regulation of ERK1 and ERK2 cascade], in Erythroblasts, Cell Line, Tumor (PMID 20523355)
- diphenyleneiodonium inhibits the reaction [Tetradecanoylphorbol Acetate results in increased positive regulation of ERK1 and ERK2 cascade], in Erythroblasts, Cell Line, Tumor (PMID 20523355)
- Docosahexaenoic Acids inhibits the reaction [Tetradecanoylphorbol Acetate affects positive regulation of ERK1 and ERK2 cascade], in MCF-7 Cells (PMID 23288142)
- Linoleic Acid inhibits the reaction [Tetradecanoylphorbol Acetate affects positive regulation of ERK1 and ERK2 cascade], in MCF-7 Cells (PMID 23288142)
- Tetradecanoylphorbol Acetate affects positive regulation of ERK1 and ERK2 cascade, in MCF-7 Cells (PMID 23288142)
- Tetradecanoylphorbol Acetate results in increased positive regulation of ERK1 and ERK2 cascade, in Cells, Cultured (PMID 24632454)
- Tetradecanoylphorbol Acetate results in increased positive regulation of ERK1 and ERK2 cascade, in MCF-7 Cells (PMID 25656647)
- Tetradecanoylphorbol Acetate results in increased positive regulation of ERK1 and ERK2 cascade, in Neutrophils, Cells, Cultured (PMID 25920576)
- Tetradecanoylphorbol Acetate results in increased positive regulation of ERK1 and ERK2 cascade, in Erythroblasts, Cell Line, Tumor (PMID 20523355)
- Tetradecanoylphorbol Acetate results in increased positive regulation of ERK1 and ERK2 cascade, in Mammary Glands, Human, Cell Line, Tumor (PMID 28527916)
- Tetradecanoylphorbol Acetate results in increased positive regulation of ERK1 and ERK2 cascade, in Neural Stem Cells, Cell Line, Tumor (PMID 34626302)
- withaferin A inhibits the reaction [Tetradecanoylphorbol Acetate results in increased positive regulation of ERK1 and ERK2 cascade], in Cells, Cultured (PMID 24632454)
- geraniol inhibits the reaction [[Tetradecanoylphorbol Acetate co-treated with Calcimycin] results in increased positive regulation of histamine secretion by mast cell], in Mast Cells, Cell Line (PMID 30254419)
- [Tetradecanoylphorbol Acetate co-treated with Calcimycin] results in increased positive regulation of histamine secretion by mast cell, in Mast Cells, Cell Line (PMID 30254419)
- Catechin analog inhibits the reaction [Tetradecanoylphorbol Acetate results in increased positive regulation of hydrogen peroxide biosynthetic process], in Neutrophils, Cells, Cultured (PMID 26187476)
- epicatechin gallate inhibits the reaction [Tetradecanoylphorbol Acetate results in increased positive regulation of hydrogen peroxide biosynthetic process], in Neutrophils, Cells, Cultured (PMID 26187476)
- [epigallocatechin gallate co-treated with gallocatechol co-treated with epicatechin gallate co-treated with Catechin analog] inhibits the reaction [Tetradecanoylphorbol Acetate results in increased positive regulation of hydrogen peroxide biosynthetic process], in Neutrophils, Cells, Cultured (PMID 26187476)
- epigallocatechin gallate inhibits the reaction [Tetradecanoylphorbol Acetate results in increased positive regulation of hydrogen peroxide biosynthetic process], in Neutrophils, Cells, Cultured (PMID 26187476)
- gallocatechol inhibits the reaction [Tetradecanoylphorbol Acetate results in increased positive regulation of hydrogen peroxide biosynthetic process], in Neutrophils, Cells, Cultured (PMID 26187476)
- phenanthrene inhibits the reaction [Tetradecanoylphorbol Acetate results in increased positive regulation of hydrogen peroxide biosynthetic process], in Neutrophils, Cells, Cultured (PMID 20238386)
- Tetradecanoylphorbol Acetate results in increased positive regulation of hydrogen peroxide biosynthetic process, in Neutrophils, Cells, Cultured (PMID 20238386, 26187476)
- galangin inhibits the reaction [[Tetradecanoylphorbol Acetate co-treated with Calcimycin] affects positive regulation of interleukin-1 beta production], in Mast Cells, Cell Line (PMID 23535185)
- pyrazolanthrone inhibits the reaction [[Tetradecanoylphorbol Acetate co-treated with Calcimycin] affects positive regulation of interleukin-1 beta production], in Mast Cells, Cell Line (PMID 23535185)
- pyrrolidine dithiocarbamic acid inhibits the reaction [[Tetradecanoylphorbol Acetate co-treated with Calcimycin] affects positive regulation of interleukin-1 beta production], in Mast Cells, Cell Line (PMID 23535185)
- SB 203580 inhibits the reaction [[Tetradecanoylphorbol Acetate co-treated with Calcimycin] affects positive regulation of interleukin-1 beta production], in Mast Cells, Cell Line (PMID 23535185)
- [Tetradecanoylphorbol Acetate co-treated with Calcimycin] affects positive regulation of interleukin-1 beta production, in Mast Cells, Cell Line (PMID 23535185)
- galangin inhibits the reaction [[Tetradecanoylphorbol Acetate co-treated with Calcimycin] affects positive regulation of interleukin-6 production], in Mast Cells, Cell Line (PMID 23535185)
- pyrazolanthrone inhibits the reaction [[Tetradecanoylphorbol Acetate co-treated with Calcimycin] affects positive regulation of interleukin-6 production], in Mast Cells, Cell Line (PMID 23535185)
- pyrrolidine dithiocarbamic acid inhibits the reaction [[Tetradecanoylphorbol Acetate co-treated with Calcimycin] affects positive regulation of interleukin-6 production], in Mast Cells, Cell Line (PMID 23535185)
- SB 203580 inhibits the reaction [[Tetradecanoylphorbol Acetate co-treated with Calcimycin] affects positive regulation of interleukin-6 production], in Mast Cells, Cell Line (PMID 23535185)
- [Tetradecanoylphorbol Acetate co-treated with Calcimycin] affects positive regulation of interleukin-6 production, in Mast Cells, Cell Line (PMID 23535185)
- 3,3',4,5'-tetrahydroxystilbene inhibits the reaction [[Tetradecanoylphorbol Acetate co-treated with Calcimycin] affects positive regulation of interleukin-8 production], in Mast Cells, Cell Line (PMID 23426871)
- galangin inhibits the reaction [[Tetradecanoylphorbol Acetate co-treated with Calcimycin] affects positive regulation of interleukin-8 production], in Mast Cells, Cell Line (PMID 23535185)
- pyrazolanthrone inhibits the reaction [[Tetradecanoylphorbol Acetate co-treated with Calcimycin] affects positive regulation of interleukin-8 production], in Mast Cells, Cell Line (PMID 23535185)
- pyrrolidine dithiocarbamic acid inhibits the reaction [[Tetradecanoylphorbol Acetate co-treated with Calcimycin] affects positive regulation of interleukin-8 production], in Mast Cells, Cell Line (PMID 23535185)
- SB 203580 inhibits the reaction [[Tetradecanoylphorbol Acetate co-treated with Calcimycin] affects positive regulation of interleukin-8 production], in Mast Cells, Cell Line (PMID 23535185)
- [Tetradecanoylphorbol Acetate co-treated with Calcimycin] affects positive regulation of interleukin-8 production, in Mast Cells, Cell Line (PMID 23426871, 23535185)
- Tetradecanoylphorbol Acetate results in increased positive regulation of JNK cascade, in Cells, Cultured (PMID 24632454)
- Tetradecanoylphorbol Acetate results in increased positive regulation of JNK cascade, in Neutrophils, Cells, Cultured (PMID 25920576)
- withaferin A inhibits the reaction [Tetradecanoylphorbol Acetate results in increased positive regulation of JNK cascade], in Cells, Cultured (PMID 24632454)
- Tetradecanoylphorbol Acetate results in decreased positive regulation of keratinocyte differentiation, in Keratinocytes, Cell Line (PMID 9219563)
- sarpogrelate inhibits the reaction [Tetradecanoylphorbol Acetate results in increased positive regulation of leukocyte adhesion to vascular endothelial cell], in Human Umbilical Vein Endothelial Cells (PMID 26824242)
- Tetradecanoylphorbol Acetate results in increased positive regulation of leukocyte adhesion to vascular endothelial cell, in Human Umbilical Vein Endothelial Cells (PMID 26824242)
- Tetradecanoylphorbol Acetate results in increased positive regulation of macrophage differentiation, in Monocytes, Cell Line, Tumor (PMID 23386263, 23840602, 28720485)
- Tetradecanoylphorbol Acetate results in increased positive regulation of macrophage differentiation, in Monocytes, Cell Line (PMID 24760326)
- Tetradecanoylphorbol Acetate results in increased positive regulation of macrophage differentiation, in THP-1 Cells (PMID 29960001, 30502458, 32721574)
- Tetradecanoylphorbol Acetate results in increased positive regulation of macrophage differentiation, in U937 Cells (PMID 33268675)
- Tetradecanoylphorbol Acetate results in increased positive regulation of macrophage differentiation, in Monocytes, THP-1 Cells (PMID 34673087)
- [Tetradecanoylphorbol Acetate results in increased positive regulation of macrophage differentiation] which results in decreased expression of PARP1 mRNA, in THP-1 Cells (PMID 30502458)
- [Tetradecanoylphorbol Acetate results in increased positive regulation of macrophage differentiation] which results in increased expression of SOD2 mRNA, in THP-1 Cells (PMID 30502458)
- [Tetradecanoylphorbol Acetate results in increased positive regulation of macrophage differentiation] which results in increased susceptibility to endotoxin, Escherichia coli, in THP-1 Cells (PMID 30502458)
- [[Tetradecanoylphorbol Acetate results in increased positive regulation of macrophage differentiation] which results in increased susceptibility to endotoxin, Escherichia coli] which results in decreased expression of PARP1 mRNA, in THP-1 Cells (PMID 30502458)
- [[Tetradecanoylphorbol Acetate results in increased positive regulation of macrophage differentiation] which results in increased susceptibility to endotoxin, Escherichia coli] which results in decreased expression of PARP1 protein, in THP-1 Cells (PMID 30502458)
- [[Tetradecanoylphorbol Acetate results in increased positive regulation of macrophage differentiation] which results in increased susceptibility to endotoxin, Escherichia coli] which results in increased expression of SOD2 mRNA, in THP-1 Cells (PMID 30502458)
- [[Tetradecanoylphorbol Acetate results in increased positive regulation of macrophage differentiation] which results in increased susceptibility to endotoxin, Escherichia coli] which results in increased expression of SOD2 protein, in THP-1 Cells (PMID 30502458)
- 6-hydroxy-2,5,7,8-tetramethylchroman-2-carboxylic acid inhibits the reaction [Tetradecanoylphorbol Acetate results in increased positive regulation of megakaryocyte differentiation], in Erythroblasts, Cell Line, Tumor (PMID 20523355)
- acetovanillone inhibits the reaction [Tetradecanoylphorbol Acetate results in increased positive regulation of megakaryocyte differentiation], in Erythroblasts, Cell Line, Tumor (PMID 20523355)
- Acetylcysteine inhibits the reaction [Tetradecanoylphorbol Acetate results in increased positive regulation of megakaryocyte differentiation], in Erythroblasts, Cell Line, Tumor (PMID 20523355)
- diphenyleneiodonium inhibits the reaction [Tetradecanoylphorbol Acetate results in increased positive regulation of megakaryocyte differentiation], in Erythroblasts, Cell Line, Tumor (PMID 20523355)
- Quercetin inhibits the reaction [Tetradecanoylphorbol Acetate results in increased positive regulation of megakaryocyte differentiation], in Erythroblasts, Cell Line, Tumor (PMID 20523355)
- Tetradecanoylphorbol Acetate results in increased positive regulation of megakaryocyte differentiation, in Erythroblasts, Cell Line, Tumor (PMID 20523355)
- Rosmarinic Acid inhibits the reaction [Tetradecanoylphorbol Acetate affects positive regulation of membrane protein ectodomain proteolysis], in Human Umbilical Vein Endothelial Cells, Cells, Cultured (PMID 23774263)
- Tetradecanoylphorbol Acetate affects positive regulation of membrane protein ectodomain proteolysis, in Human Umbilical Vein Endothelial Cells, Cells, Cultured (PMID 23774263)
- BMI1 protein inhibits the reaction [Tetradecanoylphorbol Acetate results in increased positive regulation of myeloid cell differentiation], in K562 Cells (PMID 24571310)
- Tetradecanoylphorbol Acetate results in increased positive regulation of myeloid cell differentiation, in K562 Cells (PMID 24571310)
- Tetradecanoylphorbol Acetate results in increased positive regulation of neutrophil degranulation, in Neutrophils, Cells, Cultured (PMID 8549643)
- 2-(2-amino-3-methoxyphenyl)-4H-1-benzopyran-4-one inhibits the reaction [Tetradecanoylphorbol Acetate affects positive regulation of NF-kappaB transcription factor activity], in MCF-7 Cells (PMID 23288142)
- 2-(4-morpholinyl)-8-phenyl-4H-1-benzopyran-4-one inhibits the reaction [Tetradecanoylphorbol Acetate results in increased positive regulation of NF-kappaB transcription factor activity], in MCF-7 Cells (PMID 25656647)
- Amiodarone inhibits the reaction [[Ionomycin co-treated with Tetradecanoylphorbol Acetate] results in increased positive regulation of NF-kappaB transcription factor activity], in T-Lymphocytes (PMID 25073960)
- Amiodarone inhibits the reaction [[Ionomycin co-treated with Tetradecanoylphorbol Acetate] results in increased positive regulation of NF-kappaB transcription factor activity], in Jurkat Cells (PMID 25073960)
- antroquinonol inhibits the reaction [Tetradecanoylphorbol Acetate results in increased positive regulation of NF-kappaB transcription factor activity], in MCF-7 Cells (PMID 25656647)
- biochanin A inhibits the reaction [Tetradecanoylphorbol Acetate results in increased positive regulation of NF-kappaB transcription factor activity], in Jurkat Cells (PMID 22387535)
- Curcumin inhibits the reaction [Tetradecanoylphorbol Acetate results in increased positive regulation of NF-kappaB transcription factor activity], in HL-60 Cells (PMID 12086399)
- Docosahexaenoic Acids inhibits the reaction [Tetradecanoylphorbol Acetate affects positive regulation of NF-kappaB transcription factor activity], in MCF-7 Cells (PMID 23288142)
- galangin inhibits the reaction [[Tetradecanoylphorbol Acetate co-treated with Calcimycin] affects positive regulation of NF-kappaB transcription factor activity], in Mast Cells, Cell Line (PMID 23535185)
- [Ionomycin co-treated with Tetradecanoylphorbol Acetate] results in increased positive regulation of NF-kappaB transcription factor activity, in T-Lymphocytes (PMID 25073960)
- [Ionomycin co-treated with Tetradecanoylphorbol Acetate] results in increased positive regulation of NF-kappaB transcription factor activity, in Jurkat Cells (PMID 25073960)
- Linoleic Acid inhibits the reaction [Tetradecanoylphorbol Acetate affects positive regulation of NF-kappaB transcription factor activity], in MCF-7 Cells (PMID 23288142)
- Resveratrol inhibits the reaction [Tetradecanoylphorbol Acetate affects positive regulation of NF-kappaB transcription factor activity], in Prostate, Cell Line, Tumor (PMID 24836925)
- Resveratrol inhibits the reaction [Tetradecanoylphorbol Acetate results in increased positive regulation of NF-kappaB transcription factor activity], in Lung, Cell Line, Tumor (PMID 22696189)
- Resveratrol inhibits the reaction [Tetradecanoylphorbol Acetate results in increased positive regulation of NF-kappaB transcription factor activity], in HeLa Cells (PMID 22696189)
- SOD2 protein inhibits the reaction [Tetradecanoylphorbol Acetate results in increased positive regulation of NF-kappaB transcription factor activity], in MCF-7 Cells (PMID 9582369)
- sodium arsenite inhibits the reaction [Tetradecanoylphorbol Acetate affects positive regulation of NF-kappaB transcription factor activity], in Fibroblasts (PMID 12076508)
- Tetradecanoylphorbol Acetate affects positive regulation of NF-kappaB transcription factor activity, in MCF-7 Cells (PMID 23288142)
- Tetradecanoylphorbol Acetate affects positive regulation of NF-kappaB transcription factor activity, in Prostate, Cell Line, Tumor (PMID 24836925)
- Tetradecanoylphorbol Acetate affects positive regulation of NF-kappaB transcription factor activity, in Fibroblasts (PMID 12076508)
- [Tetradecanoylphorbol Acetate co-treated with Calcimycin] affects positive regulation of NF-kappaB transcription factor activity, in Mast Cells, Cell Line (PMID 23535185)
- [Tetradecanoylphorbol Acetate co-treated with Ionomycin] results in increased positive regulation of NF-kappaB transcription factor activity, in Jurkat Cells (PMID 23134680)
- Tetradecanoylphorbol Acetate results in increased positive regulation of NF-kappaB transcription factor activity, in MCF-7 Cells (PMID 25656647, 9582369)
- Tetradecanoylphorbol Acetate results in increased positive regulation of NF-kappaB transcription factor activity, in U937 Cells (PMID 9582369)
- Tetradecanoylphorbol Acetate results in increased positive regulation of NF-kappaB transcription factor activity, in Lung, Cell Line, Tumor (PMID 22696189)
- Tetradecanoylphorbol Acetate results in increased positive regulation of NF-kappaB transcription factor activity, in HeLa Cells (PMID 22696189)
- Tetradecanoylphorbol Acetate results in increased positive regulation of NF-kappaB transcription factor activity, in Jurkat Cells (PMID 22387535)
- Tetradecanoylphorbol Acetate results in increased positive regulation of NF-kappaB transcription factor activity, in HL-60 Cells (PMID 12086399)
- Wortmannin inhibits the reaction [Tetradecanoylphorbol Acetate affects positive regulation of NF-kappaB transcription factor activity], in MCF-7 Cells (PMID 23288142)
- yakuchinone-A inhibits the reaction [Tetradecanoylphorbol Acetate results in increased positive regulation of NF-kappaB transcription factor activity], in HL-60 Cells (PMID 12086399)
- yakuchinone B inhibits the reaction [Tetradecanoylphorbol Acetate results in increased positive regulation of NF-kappaB transcription factor activity], in HL-60 Cells (PMID 12086399)
- ent-1,3,6,11-tetrahydroxykaur-16-ene-15-one 3,11-diacetate inhibits the reaction [Tetradecanoylphorbol Acetate results in increased positive regulation of NIK/NF-kappaB signaling], in Colon, Cell Line, Tumor (PMID 19509257)
- galangin inhibits the reaction [[Tetradecanoylphorbol Acetate co-treated with Calcimycin] affects positive regulation of NIK/NF-kappaB signaling], in Mast Cells, Cell Line (PMID 23535185)
- [Tetradecanoylphorbol Acetate co-treated with Calcimycin] affects positive regulation of NIK/NF-kappaB signaling, in Mast Cells, Cell Line (PMID 23535185)
- Tetradecanoylphorbol Acetate results in increased positive regulation of NIK/NF-kappaB signaling, in Colon, Cell Line, Tumor (PMID 19509257)
- Tetradecanoylphorbol Acetate results in increased positive regulation of NIK/NF-kappaB signaling, in Prostate, Cell Line, Tumor (PMID 20206692)
- [Tetradecanoylphorbol Acetate co-treated with Ionomycin] results in increased positive regulation of Notch signaling pathway, in Jurkat Cells (PMID 23134680)
- CBR1 protein modified form inhibits the reaction [Tetradecanoylphorbol Acetate results in increased positive regulation of p38MAPK cascade], in Ear, Skin (PMID 25818598)
- geraniol inhibits the reaction [[Tetradecanoylphorbol Acetate co-treated with Calcimycin] results in increased positive regulation of p38MAPK cascade], in Mast Cells, Cell Line (PMID 30254419)
- [Tetradecanoylphorbol Acetate co-treated with Calcimycin] results in increased positive regulation of p38MAPK cascade, in Mast Cells, Cell Line (PMID 30254419)
- Tetradecanoylphorbol Acetate results in increased positive regulation of p38MAPK cascade, in Cells, Cultured (PMID 24632454)
- Tetradecanoylphorbol Acetate results in increased positive regulation of p38MAPK cascade, in Neutrophils, Cells, Cultured (PMID 25920576)
- Tetradecanoylphorbol Acetate results in increased positive regulation of p38MAPK cascade, in Cervix Uteri, Epithelial Cells, Cell Line, Tumor (PMID 30259628)
- Tetradecanoylphorbol Acetate results in increased positive regulation of p38MAPK cascade, in MCF-7 Cells (PMID 30133131)
- Tetradecanoylphorbol Acetate results in increased positive regulation of p38MAPK cascade, in Cell Line, Tumor (PMID 31545954)
- withaferin A inhibits the reaction [Tetradecanoylphorbol Acetate results in increased positive regulation of p38MAPK cascade], in Cells, Cultured (PMID 24632454)
- [Tetradecanoylphorbol Acetate co-treated with Magnesium Chloride] results in increased positive regulation of peptidyl-threonine phosphorylation, in Jurkat Cells (PMID 8662792)
- [Tetradecanoylphorbol Acetate co-treated with manganese chloride] results in increased positive regulation of peptidyl-threonine phosphorylation, in Jurkat Cells (PMID 8662792)
- Tetradecanoylphorbol Acetate inhibits the reaction [LCK protein results in increased positive regulation of peptidyl-tyrosine phosphorylation], in Jurkat Cells (PMID 8662792)
- Tetradecanoylphorbol Acetate results in increased positive regulation of phagocytosis, in U937 Cells (PMID 33268675)
- 4-toluenesulfonyl fluoride inhibits the reaction [[Guanosine 5'-O-(3-Thiotriphosphate) co-treated with Tetradecanoylphorbol Acetate] results in increased positive regulation of phospholipase A2 activity], in Blood Platelets (PMID 8928743)
